3-amino-4,7-dihydroxy-coumarin biosynthesis (MetaCyc pathway; reactions matched in BKMS-react)

1. L-tyrosine-S-[NovH protein] + dioxygen + NADPH + H+ = (R)-beta-hydroxy-L-tyrosine-S-[NovH protein] + NADP+ + H2O
   enzyme:  (EC 1.14.13)
   note: This reaction needs clarification, and should probably be broken to several parts. Catalyzed by novHIJK. See |CITS: [11325587]|.; natural substrates, protein
   ids: MetaCyc RXN-14663
2. beta-oxo-L-tyrosine-S-[NovH protein] + dioxygen + NADPH + H+ = 2'-hydroxy-beta-oxo-L-tyrosine-S-[NovH protein] + NADP+ + H2O
   enzyme:  (EC 1.14.13)
   note: This reaction needs clarification, and should probably be broken to several parts. Catalyzed by novHIJK. See |CITS: [11325587]|.; natural substrates, protein
   ids: MetaCyc RXN-14665
3. NovH peptidyl-carrier protein + L-tyrosine + ATP = L-tyrosine-S-[NovH protein] + AMP + diphosphate
   enzyme: no enzyme assigned
   note: natural substrates, protein
   ids: MetaCyc RXN-14666
4. (R)-beta-hydroxy-L-tyrosine-S-[NovH protein] + NADP+ = beta-oxo-L-tyrosine-S-[NovH protein] + NADPH + H+
   enzyme:  (EC 1.1.1)
   note: natural substrates, protein
   ids: MetaCyc RXN-14664
5. 2'-hydroxy-beta-oxo-L-tyrosine-S-[NovH protein] = 3-amino-4,7-dihydroxycoumarin + NovH peptidyl-carrier protein + H+
   enzyme: no enzyme assigned
   note: natural substrates, protein
   ids: MetaCyc RXN-14548
Gene names in square brackets are Swiss-Prot proteins with that EC number.